Pathway: ubiquinone biosynthesis
Organism: Bordetella avium (strain 197N)

Class: Cofactor biosynthesis

Member: 3-demethoxyubiquinol 3-hydroxylase, gene coq7 (BAV0509), UniProt Q2KYH8, EC 1.14.99.60
  a 5-methoxy-2-methyl-3-(all-trans-polyprenyl)benzene-1,4-diol + AH2 + O2 = a 3-demethylubiquinol + A + H2O [RHEA:50908]
  Cofactors: Fe cation
  Location: Cell membrane; Peripheral membrane protein
  Evidence for the pathway: by sequence model
Member: Probable chorismate pyruvate-lyase, gene ubiC (BAV1650), UniProt Q2L1H6, EC 4.1.3.40
  chorismate = 4-hydroxybenzoate + pyruvate [RHEA:16505]
  Location: Cytoplasm
  Evidence for the pathway: by sequence model
Member: Ubiquinone/menaquinone biosynthesis C-methyltransferase UbiE, gene ubiE (BAV3089), UniProt Q2KUG1, EC 2.1.1.163, 2.1.1.201
  a 2-demethylmenaquinol + S-adenosyl-L-methionine = a menaquinol + S-adenosyl-L-homocysteine + H(+) [RHEA:42640]
  a 2-methoxy-6-(all-trans-polyprenyl)benzene-1,4-diol + S-adenosyl-L-methionine = a 5-methoxy-2-methyl-3-(all-trans-polyprenyl)benzene-1,4-diol + S-adenosyl-L-homocysteine + H(+) [RHEA:28286]
  Evidence for the pathway: by sequence model
Member: Ubiquinone biosynthesis O-methyltransferase, gene ubiG (BAV1345), UniProt Q2L2T5, EC 2.1.1.222, 2.1.1.64
  a 3-demethylubiquinol + S-adenosyl-L-methionine = a ubiquinol + S-adenosyl-L-homocysteine + H(+) [RHEA:44380]
  a 3-(all-trans-polyprenyl)benzene-1,2-diol + S-adenosyl-L-methionine = a 2-methoxy-6-(all-trans-polyprenyl)phenol + S-adenosyl-L-homocysteine + H(+) [RHEA:31411]
  Evidence for the pathway: by sequence model
